A lipid-related gene of Arabidopsis thaliana (LIPID MAPS Proteome Database).

GO function: metal ion binding (IEA); phospholipid binding (IEA)
GO process: cortical protein anchoring (IEA)
GO component: cell cortex (IEA)
Domains: Brevis radix (BRX) domain; FYVE zinc finger; PH_dom-Mcp5-type; Pleckstrin homology domain; Pleckstrin homology-like domain; Reg_chr_condens; Regulator of chromosome condensation 1/beta-lactamase-inhibitor protein II; Transcription factor BREVIS RADIX, N-terminal domain; Zinc finger, FYVE-related; Zinc finger, FYVE/PHD-type; Zinc finger, RING/FYVE/PHD-type

The entry described above is AT3G23270, regulator of chromosome condensation-like protein with FYVE zinc finger domain (Arabidopsis thaliana).